Organism: Nitrosopumilus maritimus (strain SCM1)

Member: Methylphosphonate synthase, gene mpnS (Nmar_0155), UniProt A9A1T2, EC 1.13.11.73
  2-hydroxyethylphosphonate + O2 = methylphosphonate + hydrogencarbonate + H(+) [RHEA:34615] PMID:22936780
  Cofactors: Fe(2+)
  Evidence for the pathway: experimental (PMID:22936780)

Pathway: phosphonate biosynthesis (phosphorus metabolism) in Nitrosopumilus maritimus (strain SCM1).
